20,21-Diprenylterpendole J (cpd31213) in ModelSEED biochemistry

formula C42H59NO5, charge 0, mass 657.4393; SMILES CC(C)=CCOC(C)(C)[C@H]1O[C@H]2CC[C@@]3(C)[C@@](O)(CC[C@H]4Cc5c([nH]c6ccc(CC=C(C)C)c(CC=C(C)C)c56)[C@@]43C)[C@]23O[C@@H]3[C@@H]1O; InChIKey UGMIZDAXWBVEKZ-VBESAKQLSA-N

KEGG C20594

Formed in:
- 2 DMAPP + Terpendole J => 2 PPi + 20,21-Diprenylterpendole J (rxn40199)
Consumed in:
- 3 NADPH + 3 O2 + 3 H+ + 20,21-Diprenylterpendole J => 4 H2O + 3 NADP + Lolitrem E (rxn40433)